MNXR122292: sn-2 acyl-lipid omega-3 desaturase (ferredoxin)

Reaction: 2 a reduced ferredoxin [iron-sulfur] cluster + 2 H(+) + 1-18:2-2-18:3-monogalactosyldiacylglycerol + O2 = 2 an oxidized ferredoxin [iron-sulfur] cluster + 1,2-di-(9Z,12Z,15Z-octadecatrienoyl)-3-beta-D-galactosyl-sn-glycerol + 2 H2O
Mass and charge balanced.
EC numbers: 1.14.19.35 (sn-2 acyl-lipid omega-3 desaturase (ferredoxin))

The same reaction in each source database:
- MetaCyc RXN-8368: 1-18:2-2-18:3-monogalactosyldiacylglycerol + dioxygen + 2 a reduced ferredoxin [iron-sulfur] cluster + 2 H+ => 1-18:3-2-18:3-monogalactosyldiacylglycerol + 2 H2O + 2 an oxidized ferredoxin [iron-sulfur] cluster
